MNXR133875: adenylate kinase

Reaction: 3'-deoxy-ADP (MNXM166050) + ADP (MNXM40333) = 3'-deoxy-AMP (MNXM35910) + ATP (MNXM3)
Not balanced or not checked.
EC numbers: 2.7.4.3 (adenylate kinase)

The same reaction in each source database:
- SABIO-RK 9648: ATP + 3'-deoxy-AMP = ADP + 3'-deoxy-ADP
